Receptor: GDF7
Organism: Homo sapiens
Protein name: Growth/differentiation factor 7

Ligands in cell-cell communication lists:
- BMP3 (Bone morphogenetic protein 3): listed by OmniPath ligrecextra; inhibition
- CHRD (Chordin): listed by OmniPath ligrecextra; inhibition
- GREM1 (Gremlin-1): listed by OmniPath ligrecextra; inhibition
- GREM2 (Gremlin-2): listed by OmniPath ligrecextra; inhibition
- LEFTY1 (Left-right determination factor 1): listed by OmniPath ligrecextra; inhibition
- LEFTY2 (Left-right determination factor 2): listed by OmniPath ligrecextra; inhibition
- NBL1 (Neuroblastoma suppressor of tumorigenicity 1): listed by OmniPath ligrecextra; inhibition
- NOG (Noggin): listed by OmniPath ligrecextra; inhibition